Olfr591 (MGI:MGI:3030425)
GO-CAM causal activity model. Organism: Mus musculus.

Annotated activities:
- Or52s1b acts causally upstream of or within sensory perception of smell [sequence alignment: PMID 14611657]
- Or52s1b acts causally upstream of or within G protein-coupled receptor signaling pathway [sequence alignment: PMID 14611657]
- Or52s1b has olfactory receptor activity [sequence alignment: PMID 14611657]
Other statements:
- Or52s1b (located in membrane) [sequence alignment: PMID 14611657]